# References for The Tripartite Haemolysin BL (HBL) Family (TC 1.C.41)

Beecher, D.J. and A.C. Wong. (2000). Tripartite haemolysin BL: isolation and characterization of two distinct homologous sets of components from a single Bacillus cereus isolate. Microbiology 146(Pt6): 1371-1380.
Bräuning, B., E. Bertosin, F. Praetorius, C. Ihling, A. Schatt, A. Adler, K. Richter, A. Sinz, H. Dietz, and M. Groll. (2018). Structure and mechanism of the two-component α-helical pore-forming toxin YaxAB. Nat Commun 9: 1806.
Buchacher, T., A. Digruber, M. Kanzler, G. Del Favero, and M. Ehling-Schulz. (2023). Bacillus cereus extracellular vesicles act as shuttles for biologically active multicomponent enterotoxins. Cell Commun Signal 21: 112.
Chen, J.D., S.Y. Lai, and S.L. Huang. (1996). Molecular cloning, characterization, and sequencing of the hemolysin gene from Edwardsiella tarda. Arch. Microbiol. 165: 9-17.
Dementiev, A., J. Board, A. Sitaram, T. Hey, M.S. Kelker, X. Xu, Y. Hu, C. Vidal-Quist, V. Chikwana, S. Griffin, D. McCaskill, N.X. Wang, S.C. Hung, M.K. Chan, M.M. Lee, J. Hughes, A. Wegener, R.V. Aroian, K.E. Narva, and C. Berry. (2016). The pesticidal Cry6Aa toxin from Bacillus thuringiensis is structurally similar to HlyE-family alpha pore-forming toxins. BMC Biol 14: 71.
Fagerlund, A., T. Lindbäck, A.K. Storset, P.E. Granum, and S.P. Hardy. (2008). Bacillus cereus Nhe is a pore-forming toxin with structural and functional properties similar to the Cl- yA (HlyE, SheA) family of haemolysins, able to induce osmotic lysis in epithelia. Microbiology 154: 693-704.
Fagerlund, A., T. Lindbäck, and P.E. Granum. (2010). Bacillus cereus cytotoxins Hbl, Nhe and CytK are secreted via the Sec translocation pathway. BMC Microbiol 10: 304.
Fox, D., A. Mathur, Y. Xue, Y. Liu, W.H. Tan, S. Feng, A. Pandey, C. Ngo, J.A. Hayward, I.I. Atmosukarto, J.D. Price, M.D. Johnson, N. Jessberger, A.A.B. Robertson, G. Burgio, D.C. Tscharke, E.M. Fox, D.L. Leyton, N.O. Kaakoush, E. Märtlbauer, S.H. Leppla, and S.M. Man. (2020). Bacillus cereus non-haemolytic enterotoxin activates the NLRP3 inflammasome. Nat Commun 11: 760.
Gupta, L.K., J. Molla, and A.A. Prabhu. (2023). Story of Pore-Forming Proteins from Deadly Disease-Causing Agents to Modern Applications with Evolutionary Significance. Mol Biotechnol. [Epub: Ahead of Print]
Huang, J., Z. Guan, L. Wan, T. Zou, and M. Sun. (2016). Crystal structure of Cry6Aa: A novel nematicidal ClyA-type α-pore-forming toxin from Bacillus thuringiensis. Biochem. Biophys. Res. Commun. 478: 307-313.
Jia, X., A. Knyazeva, Y. Zhang, S. Castro-Gonzalez, S. Nakamura, L.A. Carlson, T. Yoshimori, D.P. Corkery, and Y.W. Wu. (2022). V. cholerae MakA is a cholesterol-binding pore-forming toxin that induces non-canonical autophagy. J. Cell Biol. 221:.
Kopanja, L., Z. Kovacevic, M. Tadic, M.C. Žužek, M. Vrecl, and R. Frangež. (2018). Confocal micrographs: automated segmentation and quantitative shape analysis of neuronal cells treated with ostreolysin A/pleurotolysin B pore-forming complex. Histochem Cell Biol 150: 93-102.
Liu, X., S. Ding, P. Shi, R. Dietrich, E. Märtlbauer, and K. Zhu. (2016). Non-haemolytic enterotoxin (Nhe) of Bacillus cereus induces apoptosis in Vero cells. Cell Microbiol. [Epub: Ahead of Print]
Nadeem, A., A. Berg, H. Pace, A. Alam, E. Toh, J. Ådén, N. Zlatkov, S.L. Myint, K. Persson, G. Gröbner, A. Sjöstedt, M. Bally, J. Barandun, B.E. Uhlin, and S.N. Wai. (2022). Protein-lipid interaction at low pH induces oligomerization of the MakA cytotoxin from. Elife 11:.
Sastalla, I., R. Fattah, N. Coppage, P. Nandy, D. Crown, A.P. Pomerantsev, and S.H. Leppla. (2013). The Bacillus cereus Hbl and Nhe tripartite enterotoxin components assemble sequentially on the surface of target cells and are not interchangeable. PLoS One 8: e76955.
Schubert, E., I.R. Vetter, D. Prumbaum, P.A. Penczek, and S. Raunser. (2018). Membrane insertion of α-xenorhabdolysin in near-atomic detail. Elife 7:.
Vigneux, F., R. Zumbihl, G. Jubelin, C. Ribeiro, J. Poncet, S. Baghdiguian, A. Givaudan, and M. Brehélin. (2007). The xaxAB genes encoding a new apoptotic toxin from the insect pathogen Xenorhabdus nematophila are present in plant and human pathogens. J. Biol. Chem. 282: 9571-9580.
Wagner, N.J., C.P. Lin, L.B. Borst, and V.L. Miller. (2013). YaxAB, a Yersinia enterocolitica pore-forming toxin regulated by RovA. Infect. Immun. 81: 4208-4219.
Zhu, K., A. Didier, R. Dietrich, U. Heilkenbrinker, E. Waltenberger, N. Jessberger, E. Märtlbauer, and R. Benz. (2015). Formation of small transmembrane pores: An intermediate stage on the way to Bacillus cereus non-hemolytic enterotoxin (Nhe) full pores in the absence of NheA. Biochem. Biophys. Res. Commun. [Epub: Ahead of Print]